PLCD1 (Homo sapiens): relations recorded in Comparative Toxicogenomics Database
This database curates links between chemicals and genes. Its gene-to-gene pairs are inferred by rule, often only because both genes are linked to the same chemical, so the cited papers may not show a direct effect.

PLCD1 has its expression controlled by FGF2 [PMID 37664457].
PLCD1 has its state changed by ABCC1 [PMID 12018890, 23052202, 26598702]; AQP7 [PMID 11972053, 32406909]; AQP9 [PMID 11972053, 15336539, 16968895, 19100828, 19341753, 23563754 and 3 more]; AS3MT [PMID 28537708, 32406909]; CSF3 [PMID 22940758, 26598702]; CTSL [PMID 23968587, 32406909]; GSTO1 [PMID 16930657, 32406909]; PNP [PMID 12928150, 19248796, 32406909]; SLC2A1 [PMID 17064664, 26598702]; SLCO1B1 [PMID 16479312, 32406909].
PLCD1 is affected by 17beta-estradiol [PMID 31614463]; 4,4'-sulfonyldiphenol [PMID 31601247, 34186270]; Arsenic [PMID 25304211, 32525701]; Arsenic Trioxide [PMID 26598702]; Bisphenol B [PMID 34186270]; FR900359 [PMID 37730182]; N(alpha)-methyl-L-tryptophan [PMID 31054353]; Resveratrol [PMID 18089832, 23557933]; acrylamide [PMID 32763439]; arsenite(3-) [PMID 32406909]; asbestos [PMID 22398240]; atrazine [PMID 22378314]; benzo[a]pyrene [PMID 27901495]; bisphenol A [PMID 29275510]; bisphenol F [PMID 34186270]; cisplatin [PMID 27392435]; clothianidin [PMID 31626844]; doxorubicin [PMID 29803840]; ivermectin [PMID 32959892]; potassium chromate [PMID 22714537]; silicon dioxide [PMID 25895662]; sunitinib [PMID 31533062]; valproic acid [PMID 19101580, 19136453, 25979313, 29154799].
PLCD1 is in a complex with G3BP1.